MNXR195493: Lysophospholipase L2 (2-acylglycerophosphotidate, n-C18:0)

Reaction: 2-octadecanoyl-sn-glycerol 3-phosphate (MNXM1370228) + H2O (WATER) = octadecanoate (MNXM236) + sn-glycerol 3-phosphate (MNXM66)
Not balanced or not checked.
EC numbers: 3.1.1.5 (lysophospholipase)

The same reaction in each source database:
- ModelSEED rxn08822 (Lysophospholipase L2 (2-acylglycerophosphotidate, n-C18:0); LPLIPAL2A180): H2O + 2-octadecanoyl-sn-glycerol 3-phosphate = 2 H+ + Glycerol-3-phosphate + ocdca
